Events in order:
1. Molecular initiating event: Increase, Ecdysone receptor antagonism [molecular level]
2. Key event: Decrease, Mis-timed ecdysone receptor-responsive nuclear receptor cascade [cellular level]
3. Key event: Inhibition, Chitin synthase 1 [molecular level]
4. Key event: Decrease, Cuticular chitin content [tissue level]
5. Adverse outcome: Increase, Premature molting [individual level]
6. Adverse outcome: Increase, Mortality [individual level]

Causal links:
- Increase, Ecdysone receptor antagonism -> Decrease, Mis-timed ecdysone receptor-responsive nuclear receptor cascade (adjacent, evidence moderate)
- Decrease, Mis-timed ecdysone receptor-responsive nuclear receptor cascade -> Inhibition, Chitin synthase 1 (adjacent, evidence moderate)
- Inhibition, Chitin synthase 1 -> Decrease, Cuticular chitin content (adjacent, evidence moderate)
- Decrease, Cuticular chitin content -> Increase, Premature molting (adjacent, evidence moderate)
- Increase, Premature molting -> Increase, Mortality (adjacent, evidence moderate)

Prototypical stressors: Cucurbitacin B; Cucurbitacin D; Ketoconazole (CAS 65277-42-1)

Taxa (evidence): Arthropoda (high)
Life stages: Juvenile (high), Adult (high)
Sex: Unspecific (moderate)

Name: Ecdysone receptor antagonism leading to mortality via inhibition of chitin synthase 1
Adverse outcome pathway 606, AOP-Wiki. Short name: EcR antagonism leading to mortality via inhibition of Chs1

Abstract:
This Adverse Outcome Pathway (AOP) describes how antagonism of the ecdysone receptor (EcR) disrupts endocrine signaling in arthropods, leading to premature molting and mortality. EcR is a nuclear receptor that mediates transcriptional responses to ecdysteroids, which regulate cuticle synthesis, chitin deposition, and developmental transitions. Inhibition of EcR prevents normal progression of the ecdysteroid-responsive nuclear receptor cascade, leading to reduced expression of chitin synthase 1 and reduced cuticular chitin content. These molecular and cellular disruptions compromise the structural integrity of the exoskeleton and trigger premature or defective molting. Ultimately, this leads to organism-level mortality. This AOP provides a mechanistic framework for assessing the hazard potential of EcR antagonists, supporting regulatory efforts to evaluate risks to non-target arthropods.

Background:
EcR antagonists include experimental endocrine disruptors and potential environmental contaminants that interfere with steroid signaling in arthropods. Although most registered insecticides act as EcR agonists, antagonists represent a plausible mode of endocrine disruption with ecological significance. Understanding how inhibition of EcR leads to organismal failure provides a basis for chemical safety assessment.

Development strategy:
The AOP was developed using targeted literature reviews of EcR function, chitin biosynthesis, and molting regulation in insects and crustaceans. Searches in PubMed, Web of Science, and Scopus were conducted using terms such as ecdysone receptor antagonist, chitin synthase, cuticle formation, premature molting, and ecdysteroid signaling disruption. Empirical studies in Drosophila melanogaster, Manduca sexta, lepidopteran pests, and crustaceans informed the selection of key events (KEs) and their relationships. Expert input and prior reviews of molting endocrinology were used to frame the AOP in a regulatory context.

Regulatory relevance (Increase, Mortality):
The Adverse Outcome is highly significant from a regulatory point of view. It is employed as regulatory endpoint in most studies assessing the toxicity of stressors.

Overall assessment:
The overall weight of evidence supporting this AOP is strong, with high biological plausibility and consistent empirical data linking EcR antagonism to premature molting and mortality. EcR is a well-characterized nuclear receptor that orchestrates the ecdysteroid-responsive transcriptional cascade necessary for normal cuticle formation and molting. Antagonism of this receptor is expected to impair downstream gene expression, including chitin synthase 1, leading to reduced chitin deposition in the cuticle. These disruptions compromise the integrity of the exoskeleton and destabilize the timing of developmental transitions, resulting in premature molting events that are incompatible with survival.
Essentiality of the key events is well supported: genetic knockouts, RNAi knockdowns, and pharmacological inhibition of EcR or chitin synthase all produce the predicted downstream outcomes, culminating in lethality. Empirical support across taxa (insects, crustaceans) demonstrates that the mechanistic linkages are conserved within arthropods. Although quantitative understanding of dose–response relationships and thresholds for molting disruption remains limited, the coherence of the biological mechanism, reproducibility of the outcome, and conservation of the underlying pathways provide high confidence in the reliability of this AOP.
Given its strong biological plausibility and empirical support, this AOP has clear regulatory relevance for evaluating the risks of chemicals with EcR antagonistic properties. While further quantitative studies would enhance predictive applications, the current evidence base is sufficient to support use in chemical screening, prioritization, and ecological risk assessment of non-target arthropods.

Domain of applicability:
The domain of applicability of this AOP is defined primarily by the biology of the ecdysone receptor (EcR) and the molting process. Because EcR signaling and chitin biosynthesis are highly conserved within arthropods, this AOP is broadly relevant across multiple taxa, developmental stages, and environmental contexts.
-
Taxonomic applicability:
-
Insects: Strong evidence is available for holometabolous insects (Drosophila melanogaster, Manduca sexta, Bombyx mori, Lepidopteran crop pests), where EcR function and its transcriptional cascade have been extensively studied. Hemimetabolous insects (e.g., locusts, cockroaches) also rely on EcR signaling, though fewer data are available for EcR antagonism specifically.
-
Crustaceans: Increasing evidence supports applicability in aquatic species (e.g., Daphnia magna, Carcinus maenas, Penaeus spp.), which undergo chitin-based molting under EcR regulation. Transcriptomic and physiological studies demonstrate conservation of EcR function and chitin synthase regulation.
-
Other arthropods: Applicability is expected in arachnids and myriapods, given the conserved role of EcR and chitin in exoskeleton formation, but direct empirical data remain scarce.
-
Sex applicability:
The pathway is relevant to both sexes. EcR signaling and molting are not sex-specific processes; therefore, both male and female individuals are equally susceptible to antagonism.
-
Life-stage applicability:
This AOP is most relevant to juvenile and larval stages undergoing active molting. Premature molting in these stages leads directly to impaired growth, developmental arrest, or death. In adults, EcR signaling plays reduced roles, although cuticular renewal processes may still be impacted in some taxa (e.g., crustacean molting cycles).
-
Environmental context:
The AOP applies in both terrestrial and aquatic ecosystems, wherever arthropods are exposed to environmental contaminants with EcR antagonistic activity. Aquatic crustaceans are particularly vulnerable given their continuous molting cycles and exposure pathways.
In summary, the domain of applicability encompasses a broad range of arthropod taxa, both sexes, and primarily larval or juvenile stages. While most supporting evidence comes from model insects and select crustaceans, the high conservation of the underlying pathways supports a wide biological relevance of this AOP.

Essentiality of the key events:
The essentiality of the key events (KEs) in this AOP is strongly supported by experimental manipulations, including genetic knockouts, RNA interference (RNAi), pharmacological inhibition, and rescue assays. Because molting is a tightly regulated process, disruption at any level of the EcR signaling–chitin synthesis axis produces predictable downstream consequences, culminating in lethality.
-
MIE: EcR antagonism
-
Evidence: EcR is the central nuclear receptor mediating ecdysteroid signaling. Competitive antagonists or dominant-negative EcR mutations prevent activation of downstream nuclear receptor genes (e.g., HR3, Ftz-f1).
-
Essentiality: High. Blocking EcR function prevents initiation of the molting transcriptional cascade. Restoration of EcR function rescues normal molting.
-
KE: Decreased EcR-responsive transcriptional cascade
-
Evidence: Knockdown of EcR or RXR/USP (the EcR heterodimer partner) leads to broad suppression of ecdysteroid-responsive genes, including those necessary for cuticle synthesis.
-
Essentiality: High. These nuclear receptors act as competence factors for molting; without their activation, progression to chitin synthase induction and cuticle deposition is blocked.
-
KE: Decreased chitin synthase 1 expression
-
Evidence: RNAi knockdown of chitin synthase genes in Drosophila and Tribolium results in defective cuticle formation, molting arrest, and lethality. In crustaceans, inhibition of chitin synthase similarly disrupts exoskeletal renewal.
-
Essentiality: High. Chitin synthase is the rate-limiting enzyme for polymerization of chitin; its disruption directly impairs cuticle formation.
-
KE: Decreased cuticular chitin content
-
Evidence: Pharmacological inhibitors of chitin synthesis (e.g., benzoylureas) and genetic knockdowns lead to reduced chitin levels and fragile cuticles. These effects consistently precede defective molting and mortality.
-
Essentiality: High. Adequate chitin deposition is indispensable for structural integrity of the exoskeleton.
-
KE: Increased premature molting
-
Evidence: Experimental reduction of chitin synthesis or EcR signaling often triggers mistimed molts, which are non-viable. Rescue of chitin deposition (e.g., by overexpression of chitin synthase) prevents premature molting in experimental systems.
-
Essentiality: High. Premature or defective molting is directly incompatible with survival in arthropods.
-
AO: Mortality
-
Evidence: Mortality is the inevitable outcome of premature or incomplete molting, as arthropods cannot survive without shedding the old cuticle and forming a new one. This has been repeatedly observed in laboratory and field studies with EcR-targeting compounds.
Overall assessment:
The essentiality of the key events in this AOP is considered high. Direct experimental manipulations at multiple points in the pathway (EcR function, nuclear receptor cascade, chitin synthase expression, chitin deposition) consistently demonstrate that disruption prevents progression to the next KE and results in mortality. Rescue studies further confirm causality. Together, these data provide strong confidence that the KEs in this AOP are indispensable for normal molting and survival.

Weight of evidence:
KER 2374 → 2373 (EcR antagonism → Decreased EcR-responsive cascade)
-
Biological plausibility: Strong; EcR is a master regulator of steroid-induced transcription.
-
Empirical support: Inhibitors of EcR block induction of nuclear receptor genes (e.g., HR3, Ftz-f1).
KER 2373 → 1522 (Decreased nuclear receptor cascade → Decreased chitin synthase 1 expression)
-
Biological plausibility: Strong; transcription of chitin synthase genes is steroid-dependent.
-
Empirical support: RNAi knockdown of nuclear receptor genes reduces chitin synthase expression in insects.
KER 1522 → 1523 (Decreased chitin synthase 1 → Decreased cuticular chitin content)
-
Biological plausibility: Strong; chitin synthase is the rate-limiting enzyme for chitin polymerization.
-
Empirical support: Chitin synthase knockdown or inhibition reduces chitin deposition in cuticle.
KER 1523 → 1524 (Decreased cuticular chitin → Increased premature molting)
-
Biological plausibility: Strong; reduced chitin weakens cuticle structure and destabilizes molt timing.
-
Empirical support: Experimental reduction in cuticular chitin triggers defective and premature molts.
KER 1524 → 350 (Premature molting → Mortality)
-
Biological plausibility: Strong; premature molting results in incomplete development, loss of protection, and organismal death.
-
Empirical support: Consistently observed in insects exposed to EcR inhibitors or with disrupted chitin biosynthesis.

Known modulating factors:
-
Developmental stage: Premature molting occurs only if antagonism coincides with periods of ecdysteroid signaling during cuticle deposition.
-
Species differences: Variation in EcR isoforms and chitin metabolic pathways can modulate sensitivity. Lepidopterans and dipterans often show higher sensitivity.
-
Nutritional state: Energy and substrate availability for chitin biosynthesis (e.g., glucose, UDP-N-acetylglucosamine pools) modulate outcomes.
-
Environmental factors: Temperature and humidity affect cuticle synthesis and molting success.
-
Chemical properties: Antagonist potency, receptor affinity, and bioavailability influence the severity and timing of KE progression.
Modulating Factor (MF) | Influence or Outcome | KER(s) involved
| |

Quantitative considerations:
-
MIE (EcR antagonism): Binding affinities and antagonist activities for EcR have been documented for some chemicals (e.g., dibenzoylhydrazines in antagonist mode, experimental scaffolds), but quantitative receptor occupancy thresholds remain underdeveloped.
-
Nuclear receptor cascade → Chitin synthase: Genetic knockdown studies show strong temporal concordance; suppression of EcR target gene cascades reduces CHS1 expression. Quantitative dose–response data are limited.
-
Chitin synthase → Cuticular chitin: Experimental knockdown of CHS1 yields proportionally reduced chitin levels; threshold-like relationships exist where cuticle integrity is lost below critical chitin levels.
-
Cuticular chitin → Premature molting: Reduced chitin triggers incomplete or premature molting, a deterministic relationship supported by multiple insect models.
-
Premature molting → Mortality: Strong evidence that unsuccessful molts correlate with high mortality, often >80–90% in experimental studies.
Overall confidence: Moderate to high for qualitative predictions, moderate for quantitative extrapolation. More targeted data are needed to establish predictive quantitative KERs.

Potential applications:
This AOP provides a mechanistic framework that can be applied in several regulatory and scientific contexts related to the hazard and risk assessment of chemicals with EcR antagonistic activity. Because EcR is a central regulator of arthropod molting, disruption of its signaling cascade has direct consequences on survival and population dynamics. Thus, this AOP can be applied across multiple levels of chemical assessment, ranging from early screening to ecological risk evaluation.
1. Screening and Prioritization of Chemicals
The AOP identifies EcR antagonism as a molecular initiating event that can be probed with receptor-binding assays, reporter gene systems, or in silico docking models. These methods can be used in high-throughput screening programs to prioritize chemicals for further testing. Chemicals showing EcR antagonist activity could be flagged for potential concern regarding non-target arthropods.
2. Support for Test Guideline Development and Refinement
This AOP highlights specific endpoints such as EcR-responsive gene expression, chitin synthase 1 expression, and cuticular chitin deposition, which could be integrated into OECD test guidelines or used as biomarkers in modified protocols. These endpoints offer mechanistic markers that can provide early evidence of adverse outcomes before organismal lethality occurs.
3. Integrated Approaches to Testing and Assessment (IATA)
The pathway offers opportunities to combine in vitro assays, transcriptomic biomarkers, and cuticle composition measurements with in vivo molting assays to create tiered assessment strategies. Such approaches can reduce reliance on animal testing, while still ensuring regulatory robustness by linking molecular and cellular endpoints to organismal outcomes.
4. Grouping and Read-Across
The mechanistic understanding of EcR antagonism can support grouping of chemicals with similar structural or functional properties. This enables the use of read-across approaches in regulatory submissions, where data from one compound can be applied to structurally related analogues. In addition, development of (Q)SAR models based on chemical structural features associated with EcR antagonism can be informed by this AOP.
5. Ecological Risk Assessment
Because molting is essential for arthropod growth and reproduction, disruption of this process has direct implications for population dynamics and ecosystem function. This AOP provides a scientifically supported mechanistic link between receptor-level antagonism and mortality, which can be used in ecological risk assessment frameworks. This is particularly relevant for assessing risks of environmental contaminants to non-target aquatic crustaceans and beneficial insects such as pollinators.
6. Regulatory Decision-Making
Regulators can use this AOP as part of weight-of-evidence evaluations for chemicals suspected to interfere with arthropod endocrine systems. The structured mechanistic evidence can be applied to inform decisions on chemical approval, restriction, or mitigation measures aimed at protecting non-target species.
Overall, this AOP strengthens the scientific basis for linking molecular and cellular perturbations to adverse ecological outcomes, and supports the transition toward more predictive and mechanistically informed regulatory toxicology.